Subunit: NDUFS2
Organism: Homo sapiens

Complexes listed under this subunit:
- Respiratory chain complex I (intermediate IV/310kD), mitochondrial: NDUFS2, NDUFS3, MT-ND1, NDUFA9 [CORUM, Compleat; PMID 12941961]
- Respiratory chain complex I (intermediate I/200kD and III/250kD), mitochondrial: NDUFS2, NDUFS3, NDUFA9 [CORUM, Compleat; PMID 12941961]
- Respiratory chain complex I (intermediate V/380kD and VI/480kD), mitochondrial: NDUFA2, NDUFS2, NDUFS3, MT-ND1, NDUFA9 [CORUM, Compleat; PMID 12941961]
- Respiratory chain complex I (intermediate), mitochondrial: NDUFS4, NDUFA2, NDUFS5, NDUFS7, NDUFS2, NDUFS3, NDUFB6, MT-ND1, NDUFV2, NDUFA6, NDUFA9 [CORUM, Compleat; PMID 12941961]
- Respiratory chain complex I (intermediate VII/650kD), mitochondrial: NDUFS4, NDUFA2, NDUFS5, NDUFS7, NDUFS2, NDUFS3, MT-ND1, NDUFV2, NDUFA6, NDUFA9 [CORUM, Compleat; PMID 12941961]